MNXR173332: 3-Hydroxy-2-methylpropanoyl-CoA hydrolase

Reaction: (R)-3-hydroxy-2-methylpropanoate (MNXM1105920) + H(+) (MNXM1) + CoA (MNXM727276) = 3-hydroxy-2-methylpropanoyl-CoA (MNXM1364135) + H2O (WATER)
Mass and charge balanced.
Compounds:
- (R)-3-hydroxy-2-methylpropanoate (MNXM1105920; chebi:141211), C4H7O3, charge -1, SMILES C[C@H](CO)C(=O)[O-]
- H(+) (MNXM1; mnx:PROTON), H, charge 1, SMILES [H+]
- CoA (MNXM727276; chebi:57287), C21H32N7O16P3S, charge -4, SMILES CC(C)(COP(=O)([O-])OP(=O)([O-])OC[C@H]1O[C@@H](N2C=NC3=C2N=CN=C3N)[C@H](O)[C@@H]1OP(=O)([O-])[O-])[C@@H](O)C(=O)NCCC(=O)NCCS
- 3-hydroxy-2-methylpropanoyl-CoA (MNXM1364135; chebi:57340), C25H38N7O18P3S, charge -4, SMILES CC(CO)C(=O)SCCNC(=O)CCNC(=O)[C@H](O)C(C)(C)COP(=O)([O-])OP(=O)([O-])OC[C@H]1O[C@@H](N2C=NC3=C2N=CN=C3N)[C@H](O)[C@@H]1OP(=O)([O-])[O-]
- H2O (WATER; mnx:WATER), H2O, charge 0, SMILES [H]O[H]
EC numbers: 3.1.2.4 (3-hydroxyisobutyryl-CoA hydrolase)

The same reaction in each source database:
- ModelSEED rxn15401 (3-Hydroxy-2-methylpropanoyl-CoA hydrolase; 3-hydroxyisobutyryl-coa hydrolase; R03352): H2O + 3-Hydroxyisobutyryl-CoA = CoA + H+ + (S)-3-Hydroxyisobutyrate
- ModelSEED rxn35543 (3-hydroxyisobutyryl-coa hydrolase, mitochondrial; 3-Hydroxy-2-methylpropanoyl-CoA hydrolase; 3-hydroxyisobutyryl-coa hydrolase; R_HIBH): H2O + 3-Hydroxyisobutyryl-CoA = CoA + H+ + (S)-3-Hydroxyisobutyrate
